Type: complex
Organism: Homo sapiens

Targets:
[this complex] up-regulates the activity of EIF4B by phosphorylation at Ser422. PMID 36882522
[this complex] up-regulates the activity of EIF4EBP1 by phosphorylation at Thr46. PMID 36882522
[this complex] up-regulates the activity of POLR2A by phosphorylation at Ser1868, Ser1616, Ser1931, Ser1651, Ser1665, Ser1941, Ser1896, Ser1917, Ser1644, Ser1924, Ser1735, Ser1672, Ser1623, Ser1882, Ser1948, Ser1721, Ser1889, Ser1875, Ser1763, Ser1693, Ser1878, Ser1714, Ser1784, Ser1910, Ser1861. PMID 32917631

Regulator: CyclinK/CDK13
Identifier: SIGNOR-C38
Members: CCNK, CDK13